ZIP-2 Defense Response Pathway in the C. elegans Intestine
Organism: Caenorhabditis elegans
Type: Gene Ontology causal activity model

Activities:
1. DNA-binding transcription factor activity, enabled by zip-2 [evidence: GO_REF:0000002]
   part of: defense response to Gram-negative bacterium [PMID 20133860, PMID 25274306]; antibacterial innate immune response [PMID 20133860]
   is causally upstream of, positive effect (+) step 3 (irg-2 activity) [mutant phenotype: PMID 20133860]; step 2 (irg-1 activity) [mutant phenotype: PMID 20133860]
2. activity of irg-1 [no data found: GO_REF:0000015]
   part of: defense response to Gram-negative bacterium [PMID 20133860]; antibacterial innate immune response [PMID 20133860]
3. activity of irg-2 [no data found: GO_REF:0000015]
   part of: defense response to Gram-negative bacterium [PMID 20133860]; antibacterial innate immune response [PMID 20133860]

Gene products: irg-1, irg-2, zip-2